A KEGG ortholog group

[Pathways]
p53 signaling pathway (map04115)
Ubiquitin mediated proteolysis (map04120)
Circadian rhythm - plant (map04712)

[Functional classification]
KEGG Orthology (KO) > Brite Hierarchies > Protein families: genetic information processing > Ubiquitin system
Enzymes > 2. Transferases > 2.3  Acyltransferases > 2.3.2  Aminoacyltransferases > 2.3.2.27  RING-type E3 ubiquitin transferase
Ubiquitin system > Ubiquitin ligases (E3) > Single Ring-finger type E3 > Other single Ring-finger type E3
Ubiquitin system > Ubiquitin ligases (E3) > Multi subunit type E3 > Cul4 complex > Target recognizing subunit (DCAF)

This ortholog is E3 ubiquitin-protein ligase RFWD2.
KEGG ortholog K10143
Symbol: RFWD2, COP1
EC: 2.3.2.27

[Genes in model organisms]
Homo sapiens (human): COP1
Mus musculus (house mouse): Cop1
Arabidopsis thaliana (thale cress): COP1, RUP2, RUP1
Rattus norvegicus (rat): Cop1
Danio rerio (zebrafish): cop1
Oryza sativa japonica (Japanese rice): 107279948, 4330868

[References]
Li DQ et al. E3 ubiquitin ligase COP1 regulates the stability and functions of MTA1. Proc Natl Acad Sci U S A 106:17493-8 (2009) doi:10.1073/pnas.0908027106
Yi C et al. An initial biochemical and cell biological characterization of the mammalian homologue of a central plant developmental switch, COP1. BMC Cell Biol 3:30 (2002) doi:10.1186/1471-2121-3-30
